Tyrobp
Organism: Mus musculus
Protein name: TYRO protein tyrosine kinase-binding protein

Ligands in cell-cell communication lists:
- Sema6d (Semaphorin-6D): listed by Baccin 2020, Cain 2020, CellTalkDB, OmniPath ligrecextra, Skelly 2018; membrane ligand; curators' verdict: irrelevant; PMID 16715077
- Clec4g (C-type lectin domain family 4 member G): listed by CellTalkDB, ConnectomeDB2025; inferred from the human pair; PMID 26943817